di-n-hexyl phthalate
Homo sapiens, Comparative Toxicogenomics Database, MeSH C027387

Di-n-hexyl phthalate results in decreased expression of mRNA:
- ACADL, ACADM, ACSL1, BCL2, CPT1B, ELOVL5, FADS2, FASN (PMID 33043605)

Di-n-hexyl phthalate binds to protein:
- PPARA, PPARD, PPARG, RXRA, RXRB, RXRG (PMID 23843199)
- NR1I3 (PMID 25938866)

Di-n-hexyl phthalate results in increased expression of mRNA:
- BAX, CASP3, CASP8, IL1B, TNF (PMID 33043605)

Di-n-hexyl phthalate analog binds to protein:
- ESR1, ESR2 (PMID 15464722)

Di-n-hexyl phthalate results in increased activity of protein:
- NR1I3 (PMID 28927721)

Interactions in context:
- di-n-hexyl phthalate inhibits the reaction [Dihydrotestosterone binds to and results in increased activity of AR protein] (PMID 15840436)
- di-n-hexyl phthalate inhibits the reaction [Dihydrotestosterone results in increased activity of AR protein] (PMID 28571686)
- di-n-hexyl phthalate binds to and results in increased activity of ESR1 protein (PMID 15840436)
- di-n-hexyl phthalate inhibits the reaction [Estradiol results in increased activity of ESR1 protein] (PMID 28571686)
- Tamoxifen inhibits the reaction [di-n-hexyl phthalate binds to and results in increased activity of ESR1 protein] (PMID 15840436)
- di-n-hexyl phthalate binds to and results in decreased activity of ESR2 protein (PMID 15840436)
- di-n-hexyl phthalate inhibits the reaction [Estradiol results in increased activity of ESR2 protein] (PMID 28571686)

Effects on cell and tissue processes:
- di-n-hexyl phthalate results in increased apoptotic process, in Bone and Bones, Cell Line, Tumor (PMID 33043605)
- di-n-hexyl phthalate affects glycerophospholipid metabolic process, in Bone and Bones, Cell Line, Tumor (PMID 33043605)
- [di-n-hexyl phthalate affects glycerophospholipid metabolic process] which results in increased abundance of Glycerophospholipids, in Bone and Bones, Cell Line, Tumor (PMID 33043605)
- di-n-hexyl phthalate affects reactive oxygen species metabolic process, in Bone and Bones, Cell Line, Tumor (PMID 33043605)
- [di-n-hexyl phthalate affects reactive oxygen species metabolic process] which results in increased abundance of Reactive Oxygen Species, in Bone and Bones, Cell Line, Tumor (PMID 33043605)
- di-n-hexyl phthalate affects terpenoid metabolic process, in Bone and Bones, Cell Line, Tumor (PMID 33043605)
- [di-n-hexyl phthalate affects terpenoid metabolic process] which results in decreased abundance of Diterpenes, in Bone and Bones, Cell Line, Tumor (PMID 33043605)
- [di-n-hexyl phthalate affects terpenoid metabolic process] which results in decreased abundance of Monoterpenes, in Bone and Bones, Cell Line, Tumor (PMID 33043605)
- [di-n-hexyl phthalate affects terpenoid metabolic process] which results in decreased abundance of Triterpenes, in Bone and Bones, Cell Line, Tumor (PMID 33043605)
- [di-n-hexyl phthalate affects terpenoid metabolic process] which results in increased abundance of Retinoids, in Bone and Bones, Cell Line, Tumor (PMID 33043605)
